# Acetaminophen
KEGG compound C06804
Also called: Paracetamol

Properties:
- Formula: C8H9NO2
- Exact mass: 151.0633
- Mol weight: 151.16

Pathways:
- Bile secretion (map04976)

Classification:
- Prodrugs [br08324.html]

Comment:
- Same as: D00217

Cross-references:
- CAS: 103-90-2
- PubChem: 9023
- ChEBI: 46195
- KNApSAcK: C00044491
- PDB-CCD: TYL[PDBj]
- J-GLOBAL: J4.025H
